Mizolastine Drug Metabolism Action Pathway (SMP0144870, PW146538)

Organism: Homo sapiens
Category: Metabolite Pathway / Drug Action

Compounds and other labels in the diagram
Mizolastine